Target: CDKN2B
Organism: Homo sapiens
Identifier: P42772
Protein name: Cyclin-dependent kinase 4 inhibitor B

Regulation collected from pathway and interaction resources:
- FOXO1 (Forkhead box protein O1) activates CDKN2B [ACSN, SPIKE, Wang; PMID 10454538, 10783894, 11094066, 11154281, 11283613, 11283614, 11994454, 15084260, 15668399, 17646672, 17936558, 17940099, 19380174, 20673124, 21613825, 21708191, 9308237, 17873901]
- FOXO3 (Forkhead box protein O3) activates CDKN2B [ACSN, SPIKE, Wang; PMID 10783894, 11094066, 11154281, 11283613, 11994454, 15084260, 15509806, 16288288, 17646672, 17936558, 17940099, 18644865, 19380174, 20673124, 21613825, 21708191, 9308237, 17873901]
- CDK4 (Cyclin-dependent kinase 4) acts on CDKN2B [HINT, HPRD, HuRI, IntAct, Lit-BM-17, PhosphoPoint, SPIKE; PMID 10022865, 23602568, 25910212, 26496610, 32707033, 33961781, 7478582, 9111314, 9163429, 16169070, 16189514, 19447967, 21900206, 31515488, 32296183, 23455922, 26186194]
- MYC (Myc proto-oncogene protein) inhibits CDKN2B [ACSN, KEGG, Wang; PMID 10373560, 10454538, 10504341, 11283613, 11283614, 12738781, 15095404, 17558397, 17873522, 17936558, 19815509, 19901969, 20551172, 21406394, 9308237, 9312026]
- ZBTB17 (Zinc finger and BTB domain-containing protein 17) inhibits CDKN2B [ACSN, HPRD, Wang; PMID 10454538, 11283613, 11283614, 15095404, 17936558, 19815509, 19901969, 9308237, 9312026]
- SMAD2 (SMAD family member 2) activates (majority of sources) or inhibits CDKN2B [ACSN, Wang; PMID 10454538, 11013220, 11074002, 11283613, 11283614, 9389648, 9670020]
- SMAD3 (SMAD family member 3) activates (majority of sources) or inhibits CDKN2B [ACSN, Wang; PMID 10454538, 11013220, 11074002, 11283613, 11283614, 9389648, 9670020]
- SMAD4 (SMAD family member 4) activates (majority of sources) or inhibits CDKN2B [ACSN, Wang; PMID 10454538, 11013220, 11074002, 11283613, 11283614, 9389648, 9670020]
- SP1 (Transcription factor Sp1) activates CDKN2B [ACSN, Wang; PMID 10454538, 11013220, 11074002, 11283613, 11283614, 9389648, 9670020]
- CDK8 (Cyclin-dependent kinase 8) acts on CDKN2B [HPRD, PhosphoPoint; PMID 12007796]
- CDKL1 (Cyclin-dependent kinase-like 1) activates CDKN2B [SIGNOR; PMID 28352193]
- EZH2 (Histone-lysine N-methyltransferase EZH2) inhibits CDKN2B [SPIKE; PMID 20574448]
- MAX+MYC+ZMIZ1 complex inhibits CDKN2B [SPIKE; PMID 11283613]
- Signalling regulators without a cited paper, each activates CDKN2B: CEBPB, CREBBP, EP300, FOXO4, PIAS1, PIAS2, PIAS3, PIAS4 [Wang]
- MYC (Myc proto-oncogene protein) represses transcription of CDKN2B [ExTRI, RegNetwork, SIGNOR, TFactS, TRED, DoRothEA confidence A; PMID 11283613, 11804592, 12244100, 12565816, 12835716, 14519204, 19164764, 19201832, 22610535, 23722468, 24618291]
- SP1 (Transcription factor Sp1) induces transcription of CDKN2B [DoRothEA-A, ExTRI, HTRI, HTRIdb, IntAct, KEGG, RegNetwork, SIGNOR, TRED, TRRUST, DoRothEA confidence A; PMID 10649433, 11013220, 11804592, 16298343, 20121949, 21872590, 7592908]
- ZBTB17 (Zinc finger and BTB domain-containing protein 17) induces transcription of CDKN2B [ExTRI, KEGG, KEGG-MEDICUS, TRRUST, DoRothEA confidence A; PMID 11283613, 12244100, 15095404, 19164764, 19419955, 22000024, 24618291]
- SMAD3 (SMAD family member 3) induces transcription of CDKN2B [ExTRI, NTNU.Curated, SIGNOR; PMID 14647420, 15326485, 16819512, 23032366]
- DNMT1 (DNA (cytosine-5)-methyltransferase 1) represses transcription of CDKN2B [ExTRI, GEREDB, TRRUST, DoRothEA confidence D; PMID 19545050, 19881540, 23457487]
- SMAD4 (SMAD family member 4) induces transcription of CDKN2B [ExTRI, IntAct, KEGG, NTNU.Curated, RegNetwork, TRED, TRRUST, DoRothEA confidence A; PMID 12429655, 19419955, 22710759]
- EP300 (Histone acetyltransferase p300) induces transcription of CDKN2B [TRRUST; PMID 19419955, 22000024]
- FOXO3 (Forkhead box protein O3) induces transcription of CDKN2B [ExTRI, KEGG, TFactS, TFe, TRRUST, DoRothEA confidence A; PMID 17873901, 19419955]
- KLF5 (Krueppel-like factor 5) induces transcription of CDKN2B [ARACNe-GTEx, ExTRI, TRRUST, DoRothEA confidence D; PMID 19056724, 19419955]
- RUNX1 (Runt-related transcription factor 1) represses transcription of CDKN2B [ExTRI, NTNU.Curated; PMID 17283131, 23487742]
- SP3 (Transcription factor Sp3) induces transcription of CDKN2B [DoRothEA-A, ExTRI, HTRI, HTRIdb, RegNetwork, TRED, TRRUST, DoRothEA confidence A; PMID 10649433, 7592908]
- STAT5A (Signal transducer and activator of transcription 5A) represses transcription of CDKN2B [ExTRI, TRRUST, DoRothEA confidence D; PMID 21038417, 22723377]
- AR (Androgen receptor) regulates transcription of CDKN2B [HTRIdb; PMID 20610535]
- ASXL1 (Polycomb group protein ASXL1) induces transcription of CDKN2B [SIGNOR; PMID 26470845]
- BAP1 (Ubiquitin carboxyl-terminal hydrolase BAP1) induces transcription of CDKN2B [SIGNOR; PMID 26470845]
- BCL6 (B-cell lymphoma 6 protein) represses transcription of CDKN2B [ExTRI, TRRUST, DoRothEA confidence D; PMID 22723377]
- DNMT3A (DNA (cytosine-5)-methyltransferase 3A) represses transcription of CDKN2B [SIGNOR; PMID 26350239]
- EGR1 (Early growth response protein 1) induces transcription of CDKN2B [ExTRI, NTNU.Curated; PMID 20121949]
- EZH2 (Histone-lysine N-methyltransferase EZH2) represses transcription of CDKN2B [TRRUST; PMID 21697275]
- FOXO1 (Forkhead box protein O1) induces transcription of CDKN2B [KEGG, SIGNOR, TFactS, TFe, DoRothEA confidence A; PMID 17873901]
- GFI1 (Zinc finger protein Gfi-1) represses transcription of CDKN2B [ExTRI, NTNU.Curated; PMID 19164764]
- KLF4 (Krueppel-like factor 4) induces transcription of CDKN2B [Pavlidis2021; PMID 21746878]
- MEIS2 (Homeobox protein Meis2) induces transcription of CDKN2B [Pavlidis2021; PMID 21746878]
- PBX1 (Pre-B-cell leukemia transcription factor 1) induces transcription of CDKN2B [ExTRI, Pavlidis2021; PMID 21746878]
- POU2F1 (POU domain, class 2, transcription factor 1) represses transcription of CDKN2B [ExTRI, NTNU.Curated; PMID 17316622]
- PPARG (Peroxisome proliferator-activated receptor gamma) induces transcription of CDKN2B [ARACNe-GTEx, ExTRI, NTNU.Curated, ReMap, DoRothEA confidence C; PMID 16010433]
- SMAD7 (SMAD family member 7) represses transcription of CDKN2B [TRRUST; PMID 15555279]
- SOX17 (Transcription factor SOX-17) represses transcription of CDKN2B [ExTRI, NTNU.Curated; PMID 19479035]
- SRF (Serum response factor) induces transcription of CDKN2B [ExTRI, NTNU.Curated; PMID 16819512]
- ZEB1 (Zinc finger E-box-binding homeobox 1) represses transcription of CDKN2B [ExTRI, NTNU.Curated; PMID 20424117]
- ZNF304 (Zinc finger protein 304) represses transcription of CDKN2B [SIGNOR; PMID 24623306]
- hsa-miR-761 targets the mRNA of CDKN2B [miRTarBase; PMID 32336677]
- Small molecules without a cited paper, each acts on CDKN2B: 5330286 [CancerDrugsDB]
- ANRIL acts on CDKN2B [ncRDeathDB; PMID 20729297, 25504755]
- TINCR acts on CDKN2B [ncRDeathDB; PMID 25728677]
- Binding partners, no direction known: ARPC3 [HPRD, SPIKE; PMID 16169070]; CCDC90B [HPRD, SPIKE; PMID 16169070]; CEP126 [HPRD, SPIKE; PMID 16169070, 17145710]; ELP1 [HPRD, InnateDB, SPIKE; PMID 16169070]; FOXO6 [KEGG]; MAGEA11 [HPRD, IntAct, SPIKE; PMID 16189514, 32296183]; SMAD2 [KEGG]; TRAF1 [HuRI, IntAct; PMID 25416956, 32296183]

Intercellular roles and location: intracellular
SIGNOR pathways: Pancreatic ductal adenocarcinoma (PDA)